ZNF512B (zinc finger protein 512B)
Signalling relations curated in SPIKE. Organism: Homo sapiens.

- Interacts with: KDM2A (Y2H) [PMID 15231748]; PAPPA2 (Y2H) [PMID 15231748]; SPTBN1 (Y2H) [PMID 15231748]; OS9 (Y2H) [PMID 15231748]; DVL3 (Y2H) [PMID 15231748]; VHL (Y2H) [PMID 15231748]; IL36RN (Y2H) [PMID 15231748]; PTPN3 (Y2H) [PMID 15231748]; CDC123 (Y2H) [PMID 15231748]; SUPT5H (Y2H) [PMID 15231748]; VWF (Y2H) [PMID 15231748]; HTATSF1 (Y2H) [PMID 15231748]; INVS (Y2H) [PMID 15231748]; TNKS2 (Y2H) [PMID 15231748]; GLRX3 (Y2H) [PMID 15231748]; KMT2B (Y2H) [PMID 15231748]; ZMYM2 (Y2H) [PMID 15231748]; HEYL (Y2H) [PMID 15231748]; TRAF4 (Y2H) [PMID 15231748]; NIBAN2 (Y2H) [PMID 15231748]; SDF4 (Y2H) [PMID 15231748]; DCTN1 (Y2H) [PMID 15231748]; LAMB2 (Y2H) [PMID 15231748]; PPP1R15A (Y2H) [PMID 15231748]; PIAS4 (Y2H) [PMID 15231748]
- Interacts with: PLCG2 (Y2H) [PMID 15231748]; RPS27A (Y2H) [PMID 15231748]; XPC (Y2H) [PMID 15231748]; VPS41 (Y2H) [PMID 15231748]; APLP2 (Y2H) [PMID 15231748]; ANKRD28 (Y2H) [PMID 15231748]; L1TD1 (Y2H) [PMID 15231748]; PTPRF (Y2H) [PMID 15231748]; LZTS2 (Y2H) [PMID 15231748]; MYH10 (Y2H) [PMID 15231748]; CTBP2 (Y2H) [PMID 15231748]; BRD1 (Y2H) [PMID 15231748]; SMYD2 (IP) [PMID 17353931]; VPS35 (Y2H) [PMID 15231748]; TOX4 (Y2H) [PMID 15231748]; CREBZF (Y2H) [PMID 15231748]; KDM3B (Y2H) [PMID 15231748]; KLF10 (Y2H) [PMID 15231748]; DDX3X (Y2H) [PMID 15231748]; PBRM1 (Y2H) [PMID 15231748]; ATRX (Y2H) [PMID 15231748]; PEG10 (Y2H) [PMID 15231748]; PDE4DIP (Y2H) [PMID 15231748]; TGM2 (Y2H) [PMID 15231748]; XRCC6 (Y2H) [PMID 15231748]
- Interacts with: TOM1 (Y2H) [PMID 15231748]; DROSHA (Y2H) [PMID 15231748]; BTBD2 (Y2H) [PMID 15231748]; ANKLE2 (Y2H) [PMID 15231748]; YES1 (Y2H) [PMID 15231748]; SMAD1 (Y2H) [PMID 15231748]; AP1G1 (Y2H) [PMID 15231748]